Regulon: FruR regulon
Organism: Vibrio harveyi ATCC BAA-1116
Source: RegPrecise 3
Regulator type: Transcription factor
Regulation mode: repressor
Size: 4 genes in 2 operons
Method: comparative genomics reconstruction; positions are relative to the first gene's start codon
Biological process: Fructose utilization
Effector: Fructose-1-phosphate; Fructose-1,6-diphosphate
Regulator family: LacI
Regulator locus tag: VIBHAR_05957
Regulog: FruR - Vibrionales

Regulated operons:
Operon fruB-fruK-fruA
  Sites: GCTGAACCGATTCAGT at -324 (score 5.1); GCTGAAAGGATTCAGC at -302 (score 5.2); GCTGAATCGATTCAGC at -144 (score 5.6)
  fruB (VIBHAR_05958): Fructose-specific phosphocarrier protein HPr (EC 2.7.1.69) / PTS system, fructose-specific IIA component (EC 2.7.1.69)
  fruK (VIBHAR_05959): 1-phosphofructokinase (EC 2.7.1.56)
  fruA (VIBHAR_05960): PTS system, fructose-specific IIB component (EC 2.7.1.69) / PTS system, fructose-specific IIC component (EC 2.7.1.69)
Operon fruR
  Sites: GCTGAATCGATTCAGC at -266 (score 5.6); GCTGAATCCTTTCAGC at -108 (score 5.1); ACTGAATCGGTTCAGC at -86 (score 4.8)
  fruR (VIBHAR_05957): Fructose operon transcriptional regulator FruR, LacI family
